H19: innate immunity interactions
Curated in InnateDB. Organism: Homo sapiens.

E2F1 physically associates with H19 promoter (physical association; H19 DNA). chromatin immunoprecipitation assay, hepatocyte, hepatoma cell line, PMID 24761865